# References for The Marine Podoiurus Phage P-SSP7 Nozzel Complex (P-SSP7 Nozzel) Family (TC 1.K.5)

Liu, X., Q. Zhang, K. Murata, M.L. Baker, M.B. Sullivan, C. Fu, M.T. Dougherty, M.F. Schmid, M.S. Osburne, S.W. Chisholm, and W. Chiu. (2010). Structural changes in a marine podovirus associated with release of its genome into Prochlorococcus. Nat Struct Mol Biol 17: 830-836.